Organism: Escherichia coli O139:H28 (strain E24377A / ETEC)

Sub-pathway: D-xylulose 5-phosphate from L-arabinose (bacterial route)
Step 1 of 3: L-arabinose isomerase, gene araA (EcE24377A_0064), UniProt A7ZHF3, EC 5.3.1.4
  beta-L-arabinopyranose = L-ribulose [RHEA:14821]
  Cofactors: Mn(2+)
  Function: Catalyzes the conversion of L-arabinose to L-ribulose.
  Evidence for the pathway: by sequence model
Step 2 of 3: Ribulokinase, gene araB (EcE24377A_0065), UniProt A7ZHF4, EC 2.7.1.16
  D-ribulose + ATP = D-ribulose 5-phosphate + ADP + H(+) [RHEA:17601]
  L-ribulose + ATP = L-ribulose 5-phosphate + ADP + H(+) [RHEA:22072]
  Evidence for the pathway: by sequence model

Pathway: L-arabinose degradation via L-ribulose (carbohydrate degradation) in Escherichia coli O139:H28 (strain E24377A / ETEC).
